IL11 (interleukin 11)
Signalling relations curated in SPIKE. Organism: Homo sapiens.

Member of: Class-I helical cytokines (family)
Upstream: FOXL2 activates (+) IL11 by transcription regulation [Batista 2007, PMID 17360647]
Interacts with: MAGEA11 (IP) [PMID 16189514]; IL11RA (IP) [PMID 16189514]